Pathway figure: The biosynthetic pathway for synthesis of l-isoleucine and l-valine
Paper: Constricted Flux through the Branched-Chain Amino Acid Biosynthetic Enzyme Acetolactate Synthase Triggers  Elevated Expression of Genes Regulated  by rpoS and Internal Acidification. Tina K. Van Dyk, et al. J Bacteriol. 1998 Feb;180(4):785-792. PMC106955, FIG. 1

Caption: The biosynthetic pathway for synthesis of l-isoleucine and l-valine. ALS catalyzes the decarboxylation of pyruvate and condensation of the resultant hydroxyethyl-thiamine pyrophosphate moiety with α-ketobutyrate in isoleucine biosynthesis and condensation with another molecule of pyruvate in valine biosynthesis. In E. coli K-12, two ALS isozymes are normally expressed. In the strain used in this study, ALS I, which is insensitive to SM, was not expressed. Catalysis of this step was by ALS III, which is inhibited by SM.
